One subsystem of Recon3D flux-consistent model, a genome-scale metabolic model of Homo sapiens, version 3.01: 1 reaction and 1 gene.

1. Carboxylesterase (Cocaine), Endoplasmatic Reticulum, EC 3.1.1.1
   H2O + Cocaine → H+ + Benzoate + Ecgoninium Methyl Ester  (endoplasmic reticulum)
   Genes: CES2
   Evidence: PMID 9169443

Subsystem: Alkaloid synthesis